EC 2.5.1.96: 4,4'-diapophytoene synthase (BRENDA)
Reaction: 2 (2E,6E)-farnesyl diphosphate = 15-cis-4,4'-diapophytoene + 2 diphosphate
Class: Transferases > Transferring alkyl or aryl groups, other than methyl groups > Transferring alkyl or aryl groups, other than methyl groups (only sub-subclass identified to date)
Synonyms: CrtM, DAP synthase, dehydrosqualene synthase
BRENDA pathways: C30 carotenoid biosynthesis; cholesterol biosynthesis
KEGG pathways: Biosynthesis of secondary metabolites; Carotenoid biosynthesis; Sesquiterpenoid and triterpenoid biosynthesis; Steroid biosynthesis
MetaCyc pathways: 4,4'-diapolycopenedioate biosynthesis; botryococcenes and methylated squalene biosynthesis; epoxysqualene biosynthesis; hopanoid biosynthesis (bacteria); staphyloxanthin biosynthesis

Protein:
- Staphylococcus aureus, Staphylococcus aureus ATCC 35556, Homo sapiens, Saccharomyces cerevisiae, Thermosynechococcus vestitus, Staphylococcus aureus MS4 [Ku 2005, Umeno 2004, Kahlon 2010, Liu 2012, Furubayashi 2014, Abdelmagid 2018]
- gene crtM; Cytobacillus firmus, Cytobacillus firmus GB1, Metabacillus indicus, Metabacillus indicus HU36 [Steiger 2015]
- crtM (A9JQL9); Staphylococcus aureus [Song 2009, Lin 2010, Liu 2008, Lin 2012]
- crtM (B9UXM0); Halobacillus halophilus, Halobacillus halophilus DSM 2266T [Koecher 2009]
- crtM (O07854); Staphylococcus aureus, Staphylococcus aureus Newman [Wieland 1994]
- D3YHN9 (all of the strains tested contain the genes crtN and crtM arranged as an operon; different strains produce significative amounts of the yellow C30 carotenoid 4,4'-diaponeurosporene in the range 1.8 to 54 mg/kg of dry cell weight); Lactiplantibacillus plantarum [Garrido-Fernandez 2010]

Reaction and mechanism:
- 2 (2E,6E)-farnesyl diphosphate = 15-cis-4,4'-diapophytoene + 2 diphosphate (prenyl diphosphate binding site S1 farnesyl diphosphate ionizes to form the 1'-carbocation. This carbocation moves down into the interior of the protein to react with C2,3 in the prenyl diphosphate binding site S2 farnesyl diphosphate. The second PPi then moves up into the S1 site to interact with the three Mg2+, and the cyclopropylcarbinyl cation so formed then rearranges, forming dehydrosqualene binds to the surface pocket); Staphylococcus aureus [Lin 2010]

Natural substrates and products:
- reaction mechanism of squalene and dehydrosqualene formation and their conversion into carotenoid pigments, overview; Homo sapiens, Saccharomyces cerevisiae, Thermosynechococcus vestitus [Furubayashi 2014]
- 2 (2E,6E)-farnesyl diphosphate -> 15-cis-4,4'-diapophytoene + 2 diphosphate; Homo sapiens, Saccharomyces cerevisiae, Thermosynechococcus vestitus, Cytobacillus firmus, Metabacillus indicus, Metabacillus indicus HU36, Cytobacillus firmus GB1 [Furubayashi 2014, Steiger 2015]
- 2 (2E,6E)-farnesyl diphosphate -> presqualene diphosphate + diphosphate; Staphylococcus aureus, Staphylococcus aureus MS4 [Abdelmagid 2018]
- presqualene diphosphate -> 15-cis-4,4'-diapophytoene + diphosphate; Staphylococcus aureus, Staphylococcus aureus MS4 [Abdelmagid 2018]

Substrates and products:
- 2 (2E,6E)-farnesyl diphosphate -> cis-4,4'-diapophytoene + 2 diphosphate; Staphylococcus aureus, Halobacillus halophilus, Halobacillus halophilus DSM 2266T, Staphylococcus aureus Newman [Ku 2005, Koecher 2009, Wieland 1994]

Metals and ions:
- Mg2+ (5 mM used in assay conditions); Staphylococcus aureus [Abdelmagid 2018]

Inhibitors (-):
- (3R)-3-biphenyl-4-yl-1-azabicyclo[2.2.2]octan-3-ol (i.e. BPH-651, forms two crystal structures in complex with the enzyme. In both, the quinuclidine headgroup binds in the allylic S1 site with the side chain in S2, but in the presence of diphosphate and Mg2+, the quinuclidine's cationic center interacts with diphosphate and three Mg2+, mimicking a transition state involved in diphosphate ionization); Staphylococcus aureus [Lin 2012]
- ([[(E)-[[(3E)-4,8-dimethylnona-3,7-dien-1-yl](methyl)iminio]methyl]amino]methyl)(phosphonomethyl)phosphinate (competitive inhibitor); Staphylococcus aureus [Abdelmagid 2018]
- (S)-1-phosphono-4-(3-phenoxyphenyl)butylsulfonic acid (far more active than (R)-compound both in vitro an in cells); Staphylococcus aureus [Song 2009]
- 1-phosphono-4-[3-(3,4-difluorophenoxy)phenyl]butylsulfonic acid; Staphylococcus aureus [Song 2009]
- 1-phosphono-4-[3-(3-fluorophenoxy)phenyl]butylsulfonic acid; Staphylococcus aureus [Song 2009]
- 1-phosphono-4-[3-(4-fluorophenoxy)phenyl]butylsulfonic acid; Staphylococcus aureus [Song 2009]
- 1-phosphono-4-[3-(4-propylphenoxy)phenyl]butylsulfonic acid (potent inhibitor in cell-based assay); Staphylococcus aureus [Song 2009]
- 2-(4-phenoxyphenoxy)ethyl thiocyanate (i.e. WC-9, binds to the S2 site with its -SCN group surrounded by four hydrogen bond donors); Staphylococcus aureus [Lin 2012]
- 4-(3-phenoxyphenyl)-1-phosphonobutane-1-sulfonic acid (i.e. BPH-652); Staphylococcus aureus [Liu 2008]
- 4-(4'-butylbiphenyl-4-yl)-1-phosphonobutane-1-sulfonic acid (i.e. BPH-698); Staphylococcus aureus [Liu 2008]
- 4-(4-biphenyl)butyldiphosphonic acid; Staphylococcus aureus [Song 2009]
- 4-(4-biphenyl)butyldiphosphonic acid (i.e. BPH-674); Staphylococcus aureus [Liu 2008]
- 4-(biphenyl-4-yl)-1-phosphonobutane-1-sulfonic acid (i.e. BPH-700); Staphylococcus aureus [Liu 2008]
- 4-[4-(4-trifluoromethylphenyl)phenyl]butyldiphosphonic acid; Staphylococcus aureus [Song 2009]
- [([(E)-amino[(4,8-dimethylnonyl)(methyl)iminio]methyl]amino)methyl](phosphonomethyl)phosphinate (competitive inhibitor); Staphylococcus aureus [Abdelmagid 2018]
- [[([[(4,8-dimethylnonyl)(methyl)carbamoyl]amino]methyl)(hydroxy)phosphoryl]methyl]phosphonic acid (competitive inhibitor); Staphylococcus aureus [Abdelmagid 2018]
- lapaquistat acetate (docking analysis, interaction with residues H18, R45, D48, D52, Y129, Q165, N168 and D172); Staphylococcus aureus [Kahlon 2010]
- N-[(2E)-3,7-dimethylocta-2,6-dien-1-yl]-N'-[(1R,3S,5R,7R)-tricyclo[3.3.1.1-3,7-]dec-2-yl]ethane-1,2-diamine (i.e. SQ-109, forms two crystal structurs in complex with the enzyme. In one, the geranyl side chain binds to either S1 or S2 and the adamantane headgroup binds to S1. In the second, the side chain binds to S2 while the headgroup binds to S1); Staphylococcus aureus [Lin 2012]
- squalestatin (docking analysis, interaction with residues H18, R45, D48, D52, Y129, Q165, N168 and D172); Staphylococcus aureus [Kahlon 2010]
- zaragozic acid A (crystallization data of complex); Staphylococcus aureus [Liu 2012]

Ki:
- 0.0000002 mM for 4-(4-biphenyl)butyldiphosphonic acid (pH not specified in the publication, temperature not specified in the publication); Staphylococcus aureus [Liu 2008]
- 0.0000015 mM for 4-(3-phenoxyphenyl)-1-phosphonobutane-1-sulfonic acid (pH not specified in the publication, temperature not specified in the publication); Staphylococcus aureus [Liu 2008]
- 0.000006 mM for 4-(biphenyl-4-yl)-1-phosphonobutane-1-sulfonic acid (pH not specified in the publication, temperature not specified in the publication); Staphylococcus aureus [Liu 2008]
- 0.000135 mM for 4-(4'-butylbiphenyl-4-yl)-1-phosphonobutane-1-sulfonic acid (pH not specified in the publication, temperature not specified in the publication); Staphylococcus aureus [Liu 2008]
- 0.0006 mM for [[([[(4,8-dimethylnonyl)(methyl)carbamoyl]amino]methyl)(hydroxy)phosphoryl]methyl]phosphonic acid (at pH 7.5 and 37°C); Staphylococcus aureus [Abdelmagid 2018]
- 0.0019 mM for [([(E)-amino[(4,8-dimethylnonyl)(methyl)iminio]methyl]amino)methyl](phosphonomethyl)phosphinate (at pH 7.5 and 37°C); Staphylococcus aureus [Abdelmagid 2018]
- 0.0042 mM for ([[(E)-[[(3E)-4,8-dimethylnona-3,7-dien-1-yl](methyl)iminio]methyl]amino]methyl)(phosphonomethyl)phosphinate (at pH 7.5 and 37°C); Staphylococcus aureus [Abdelmagid 2018]

IC50:
- 0.0002 mM for 4-[4-(4-trifluoromethylphenyl)phenyl]butyldiphosphonic acid (pH 7.4, 20°C); Staphylococcus aureus [Song 2009]
- 0.0005 mM for 4-(4-biphenyl)butyldiphosphonic acid (pH 7.4, 20°C); Staphylococcus aureus [Song 2009]
- 0.0014 mM for (S)-1-phosphono-4-(3-phenoxyphenyl)butylsulfonic acid (pH 7.4, 20°C); Staphylococcus aureus [Song 2009]
- 0.0021 mM for 1-phosphono-4-[3-(3-fluorophenoxy)phenyl]butylsulfonic acid (pH 7.4, 20°C); Staphylococcus aureus [Song 2009]
- 0.0022 mM for 1-phosphono-4-[3-(3,4-difluorophenoxy)phenyl]butylsulfonic acid (pH 7.4, 20°C); Staphylococcus aureus [Song 2009]
- 0.0022 mM for 1-phosphono-4-[3-(4-propylphenoxy)phenyl]butylsulfonic acid (pH 7.4, 20°C); Staphylococcus aureus [Song 2009]
- 0.0023 mM for 1-phosphono-4-[3-(4-fluorophenoxy)phenyl]butylsulfonic acid (pH 7.4, 20°C); Staphylococcus aureus [Song 2009]
- 0.0055 mM for [[([[(4,8-dimethylnonyl)(methyl)carbamoyl]amino]methyl)(hydroxy)phosphoryl]methyl]phosphonic acid (at pH 7.5 and 37°C); Staphylococcus aureus [Abdelmagid 2018]
- 0.017 mM for [([(E)-amino[(4,8-dimethylnonyl)(methyl)iminio]methyl]amino)methyl](phosphonomethyl)phosphinate (at pH 7.5 and 37°C); Staphylococcus aureus [Abdelmagid 2018]
- 0.045 mM for ([[(E)-[[(3E)-4,8-dimethylnona-3,7-dien-1-yl](methyl)iminio]methyl]amino]methyl)(phosphonomethyl)phosphinate (at pH 7.5 and 37°C); Staphylococcus aureus [Abdelmagid 2018]

KM:
- 0.0012 mM for (2E,6E)-farnesyl diphosphate (pH 7.7, 37°C); Staphylococcus aureus [Ku 2005]

Function:
- malfunction (a mutant of squalene synthase is converted to a dehydrosqualene synthase, the various mutations are lustered around the residues that are proposed to be important for NADPH binding); Homo sapiens, Saccharomyces cerevisiae, Thermosynechococcus vestitus [Furubayashi 2014]
- metabolism (Bacillus firmus synthesizes C30 carotenoids via farnesyl pyrophosphate, forming apophytoene as the first committed step in the pathway. The products of the pathway is methyl 4'-[(6-O-acyl-glycosyl)oxy]-4,4'-diapolycopen-4-oic acid and 4,4'-diapolycopen-4,4'-dioic acid with putative glycosyl esters); Cytobacillus firmus [Steiger 2015]
- metabolism (Bacillus indicus synthesizes C30 carotenoids via farnesyl pyrophosphate, forming apophytoene as the first committed step in the pathway. The products of the pathway is methyl 4'-[(6-O-acyl-glycosyl)oxy]-4,4'-diapolycopen-4-oic acid and 4,4'-diapolycopen-4,4'-dioic acid with putative glycosyl esters); Metabacillus indicus [Steiger 2015]
- physiological function (the biosynthesis of 4,4'-diaponeurosporene starts with the condensation of two molecules of farnesyl diphosphate by dehydrosqualene synthase CrtM, the reaction product of this enzyme is dehydrosqualene and not squalene. Dehydrosqualene, i.e.4,4'-diapophytoene, is successively dehydrogenated by desaturase CrtN to form the yellow main intermediate 4,4'-diaponeurosporene); Staphylococcus aureus [Wieland 1994]

Variants:
- construction of C40 carotenoid synthase pathway in Escherichia coli by expression of crtE encoding GGPP synthase, crtB encoding phytoene synthase, and crtI encoding phytoene desaturase, all from Erwinia uredovora. Replacement of phytoene synthase crtB by dehydrosqualene synthase crtM results in negligible ability to synthesize the C40 product. Some crtM mutants perform comparably to crtB in an in vivo C40 pathway. These mutants show significant variation in performance in their original C30 pathway, indicating the emergence of enzymes with broadened substrate specificity as well as those with shifted specificity; Staphylococcus aureus [Umeno 2004]
- directed evolution of squalene synthase, EC 2.5.1.21, in an attempt to mimic the activity of dehydroqsqualene synthase, EC 2.5.1.96, by mutation gene tsqs replacement with the human gene mutant Q33R/D34N/S38N/G856A/G1125A/T1128C/T1176C; Thermosynechococcus vestitus [Furubayashi 2014]
- expression of CrtM in Escherichia coli leads to synthesis of diapophytoene from pre-existing farnesyl diphosphate; Halobacillus halophilus [Koecher 2009]
- A726G, A850G (mutant with phytoene synthase activity, decrease in dehydrosqualene synthase activity); Staphylococcus aureus [Umeno 2004]
- F26L (mutation is sufficient to gain phytoene synthase activity, decrease in dehydrosqualene synthase activity); Staphylococcus aureus [Umeno 2004]
- F26L/E149G (mutant with phytoene synthase activity, decrease in dehydrosqualene synthase activity); Staphylococcus aureus [Umeno 2004]
- F26L/F267S (mutant with phytoene synthase activity, decrease in dehydrosqualene synthase activity); Staphylococcus aureus [Umeno 2004]
- F26L/V43M (mutant with phytoene synthase activity, decrease in dehydrosqualene synthase activity); Staphylococcus aureus [Umeno 2004]
- F26S/I40T (mutant with phytoene synthase activity, decrease in dehydrosqualene synthase activity); Staphylococcus aureus [Umeno 2004]
- G856A/G1125A/T1128C/T1176C (directed evolution of squalene synthase, EC 2.5.1.21, in an attempt to mimic the activity of dehydroqsqualene synthase, EC 2.5.1.96, by mutation of gene ysqs); Saccharomyces cerevisiae [Furubayashi 2014]
- H12R/F26L/D27G/90G/K97R/H207R (mutant with phytoene synthase activity, decrease in dehydrosqualene synthase activity); Staphylococcus aureus [Umeno 2004]
- K20E/F26S (mutant with phytoene synthase activity, decrease in dehydrosqualene synthase activity); Staphylococcus aureus [Umeno 2004]
- M4V/H12R/F59S/Q81R/E180G (mutant with phytoene synthase activity, without decrease in dehydrosqualene synthase activity); Staphylococcus aureus [Umeno 2004]
- Q33R/D34N/S38N (directed evolution of human Q33R/D34N/S38N mutant squalene synthase, EC 2.5.1.21, in an attempt to mimic the activity of dehydroqsqualene synthase, EC 2.5.1.96, by replacement of hsqs in pAC-hsqs with the Saccharomyces mutant gene ysqs G856A/G1125A/T1128C/T1176C); Homo sapiens [Furubayashi 2014]
- Y129A (no activity with substrate farnesyl diphophate, 7% residual activity with geranyl diphosphate); Staphylococcus aureus [Lin 2010]
- Y248A (crystallization data of complex with zaragozic acid A); Staphylococcus aureus [Liu 2012]

Subunits:
- x * 30121, calculated; Staphylococcus aureus [Wieland 1994]
- x * 33419, calculated; Lactiplantibacillus plantarum [Garrido-Fernandez 2010]

Molecular weight:
- 30121 Da (x * 30121, calculated); Staphylococcus aureus [Wieland 1994]
- 33419 Da (x * 33419, calculated); Lactiplantibacillus plantarum [Garrido-Fernandez 2010]

Crystal structure:
- docking analysis of lapaquistat acetate and squalestatin to crtM. Residues H18, R45, D48, D52, Y129, Q165, N168 and D172 interact with the inhibitors; Staphylococcus aureus [Kahlon 2010]
- in complex with three inhibitors bound, to about 2.1 A resolution. with inhibitor (3R)-3-biphenyl-4-yl-1-azabicyclo[2.2.2]octan-3-ol, enzyme forms two crystal structures. In both, the quinuclidine headgroup binds in the allylic S1 site with the side chain in S2, but in the presence of diphosphate and Mg2+, the quinuclidine's cationic center interacts with diphosphate and three Mg2+, mimicking a transition state involved in diphosphate ionization. Inhibitor 2-(4-phenoxyphenoxy)ethyl thiocyanate binds to the S2 site with its -SCN group surrounded by four hydrogen bond donors. Inhibitor N-[(2E)-3,7-dimethylocta-2,6-dien-1-yl]-N'-[(1R,3S,5R,7R)-tricyclo[3.3.1.1-3,7-]dec-2-yl]ethane-1,2-diamine forms two crystal structurs in complex with the enzyme. In one, the geranyl side chain binds to either S1 or S2 and the adamantane headgroup binds to S1. In the second, the side chain binds to S2 while the headgroup binds to S1; Staphylococcus aureus [Lin 2012]
- in with its reaction intermediate, presqualene diphosphate, the dehydrosqualene product, as well as a series of inhibitors. The results indicate that, on initial diphosphate loss, the primary carbocation so formed bends down into the interior of the protein to react with C2,3 double bond in the prenyl acceptor to form presqualene diphosphate, with the lower two-thirds of both presqualene diphosphate chains occupying essentially the same positions as found in the two farnesyl chains in the substrates. The second-half reaction is then initiated by the presqualene diphosphate returning back to the Mg2+ cluster for ionization, with the resultant dehydrosqualene so formed being trapped in a surface pocket; Staphylococcus aureus [Lin 2010]
- mutant Y248A in complex with zaragozic acid A, to 2.1 A resolution. Crystals grow in the hexagonal space group P3121 and contain two molecules per asymmetric unit. The active site of each protein is occupied by a molecule zazgozic acid A. The highly oxygenated core structure contacts residues 19SKSF22. The C-1 lipophilic tail extends into the narrow pocket which is lined with hydrophobic residues that help to stabilize the interaction with the isoprenoid moiety of the donor farnesyl diphosphate, S1 site.The side chains of Phe22 and Phe26 are moved toward the bottom of the active site, and the orientation of the Tyr41 side chain provides sufficient space for stabilization of the zaragozic acid A C-1 unit in the S1 site; Staphylococcus aureus [Liu 2012]
- native protein to 1.58 A resolution. CrtM crystallizes in the P3221 space group and there is one molecule per asymmetric unit. The overall fold shows similarity to that seen in human squalene synthase. In the complex with substrate analogue farnesyl thiodiphosphate, two farnesyl thiodiphosphate molecules are found in the large central cavity. Their diphosphate head groups interact with three Mg2+ ions, which in turn interact with Asp residues in two conserved Asp-X-X-X-Asp repeats. The space group of the complex is P3121, and there are two molecules per asymmetric unit. In docking studies with phosphonosulfonate inhibitors, only one phosphonosulfonate is bound per CrtM. All three inhibitors tested have different binding modes. 4-(3-phenoxyphenyl)-1-phosphonobutane-1-sulfonic acid binds into the farnesyl thiodiphosphate-1 site with two Mg2+, 4-(4'-butylbiphenyl-4-yl)-1-phosphonobutane-1-sulfonic acid binds into the farnesyl thiodiphosphate-2 site with only one Mg2+, and 4-(biphenyl-4-yl)-1-phosphonobutane-1-sulfonic acid binds into the farnesyl thiodiphosphate-2 site with no Mg2+. The phosphonosulfonate side chains do closely track the locations of the two farnesyl thiodiphosphate inhibitor side chains; Staphylococcus aureus [Liu 2008]

Cloning:
- expressed in Escherichia coli Rosetta(DE3) cells; Staphylococcus aureus [Abdelmagid 2018]
- expression in Escherichia coli; Staphylococcus aureus [Ku 2005, Song 2009]
- gene crtM, DNA and amino acid sequence determination and analysis, genetic organization, sequence comparisons, phylogenetic tree, functional pathway complementation by recombinant enzyme expression in Escherichia coli; Cytobacillus firmus, Metabacillus indicus [Steiger 2015]
- gene ysqs, recombinant expression of the engineered mutant enzyme in Escherichia coli strain XL1-Blue, coexpression with gene crtN encoding DSQ desaturase from Staphylococcus aureus in Escherichia coli results in carotinoid production and accumulation of C30 carotenoid pigments, which does not happen with coexpression of gene crtI encoding Pantoea ananatis phytoene desaturase, carotenoid pigment analysis, overview; Saccharomyces cerevisiae [Furubayashi 2014]
- recombinant expression of the endgineered enzymes in Escherichia coli strain XL1-Blue, coexpression with gene crtN encoding DSQ desaturase from Staphylococcus aureus in Escherichia coli results in carotinoid production and accumulation of C30 carotenoid pigments, which does not happen with coexpression of gene crtI encoding Pantoea ananatis phytoene desaturase, carotenoid pigment analysis, overview; Homo sapiens [Furubayashi 2014]
- recombinant expression of the engineered mutant enzyme in Escherichia coli strain XL1-Blue, coexpression with gene crtN encoding DSQ desaturase from Staphylococcus aureus in Escherichia coli results in carotinoid production and accumulation of C30 carotenoid pigments, which does not happen with coexpression of gene crtI encoding Pantoea ananatis phytoene desaturase, carotenoid pigment analysis, overview; Thermosynechococcus vestitus [Furubayashi 2014]

Purification:
- Ni-Sepharose column chromatography; Staphylococcus aureus [Abdelmagid 2018]
- recombinant protein; Staphylococcus aureus [Ku 2005]

Application:
- synthesis (construction of an in vitro C30 carotenoid pathway based on recombinant Escherichia coli farnesyl diphosphate synthase and 4,4'-diapophytoene synthase. The 4,4'-diapophytoene product is unstabel in aqueous buffer. In situ extraction using an aqueous-organic two-phase system results in a 100% conversion of isopentenyl diphosphate and dimethylallyl diphosphate into 4,4'-diapophytoene synthase); Staphylococcus aureus [Ku 2005]

Names used:
- CrtM; Lactiplantibacillus plantarum, Staphylococcus aureus, Cytobacillus firmus, Metabacillus indicus [Garrido-Fernandez 2010, Song 2009, Steiger 2015]
- DAP synthase; Staphylococcus aureus [Ku 2005]
- dehydrosqualene synthase; Staphylococcus aureus, Homo sapiens, Saccharomyces cerevisiae, Thermosynechococcus vestitus [Song 2009, Furubayashi 2014, Abdelmagid 2018]
- diapophytoene synthase; Cytobacillus firmus, Metabacillus indicus [Steiger 2015]
- DSQ synthase; Homo sapiens, Saccharomyces cerevisiae, Thermosynechococcus vestitus [Furubayashi 2014]
- DSQS; Staphylococcus aureus [Abdelmagid 2018]

References:
[Ku 2005] Ku, B.; Jeong, J.C.; Mijts, B.N.; Schmidt-Dannert, C.; Dordick, J.S. Preparation, characterization, and optimization of an in vitro C30 carotenoid pathway (2005), Appl. Environ. Microbiol., 71, 6578-6583.
[Koecher 2009] Koecher, S.; Breitenbach, J.; Mueller, V.; Sandmann, G. Structure, function and biosynthesis of carotenoids in the moderately halophilic bacterium Halobacillus halophilus (2009), Arch. Microbiol., 191, 95-104.
[Garrido-Fernandez 2010] Garrido-Fernandez, J.; Maldonado-Barragan, A.; Caballero-Guerrero, B.; Hornero-Mendez, D.; Ruiz-Barba, J. Carotenoid production in Lactobacillus plantarum (2010), Int. J. Food Microbiol., 140, 34-39.
[Wieland 1994] Wieland, B.; Feil, C.; Gloria-Maercker, E.; Thumm, G.; Lechner, M.; Bravo, J.M.; Poralla, K.; Gotz, F. Genetic and biochemical analyses of the biosynthesis of the yellow carotenoid 4,4'-diaponeurosporene of Staphylococcus aureus (1994), J. Bacteriol., 176, 7719-7726.
[Umeno 2004] Umeno, D.; Arnold, F. Evolution of a pathway to novel long-chain carotenoids (2004), J. Bacteriol., 186, 1531-1536.
[Kahlon 2010] Kahlon, A.; Roy, S.; Sharma, A. Molecular docking studies to map the binding site of squalene synthase inhibitors on dehydrosqualene synthase of Staphylococcus aureus (2010), J. Biomol. Struct. Dyn., 28, 201-210.
[Song 2009] Song, Y.; Lin, F.; Yin, F.; Hensler, M.; Poveda, C.; Mukkamala, D.; Cao, R.; Wang, H.; Morita, C.; Pacanowska, D.; Nizet, V.; Oldfield, E. Phosphonosulfonates are potent, selective inhibitors of dehydrosqualene synthase and staphyloxanthin biosynthesis in Staphylococcus aureus (2009), J. Med. Chem., 52, 976-988.
[Lin 2010] Lin, F.; Liu, C.; Liu, Y.; Zhang, Y.; Wang, K.; Jeng, W.; Ko, T.; Cao, R.; Wang, A.; Oldfield, E. Mechanism of action and inhibition of dehydrosqualene synthase (2010), Proc. Natl. Acad. Sci. USA, 107, 21337-21342.
[Liu 2008] Liu, C.; Liu, G.; Song, Y.; Yin, F.; Hensler, M.; Jeng, W.; Nizet, V.; Wang, A.; Oldfield, E. A cholesterol biosynthesis inhibitor blocks Staphylococcus aureus virulence (2008), Science, 319, 1391-1394.
[Liu 2012] Liu, C.I.; Jeng, W.Y.; Chang, W.J.; Ko, T.P.; Wang, A.H. Binding modes of zaragozic acid A to human squalene synthase and staphylococcal dehydrosqualene synthase (2012), J. Biol. Chem., 287, 18750-18757.
[Lin 2012] Lin, F.Y.; Liu, Y.L.; Li, K.; Cao, R.; Zhu, W.; Axelson, J.; Pang, R.; Oldfield, E. Head-to-head prenyl tranferases: anti-infective drug targets (2012), J. Med. Chem., 55, 4367-4372.
[Furubayashi 2014] Furubayashi, M.; Li, L.; Katabami, A.; Saito, K.; Umeno, D. Directed evolution of squalene synthase for dehydrosqualene biosynthesis (2014), FEBS Lett., 588, 3375-3381.
[Steiger 2015] Steiger, S.; Perez-Fons, L.; Cutting, S.M.; Fraser, P.D.; Sandmann, G. Annotation and functional assignment of the genes for the C30 carotenoid pathways from the genomes of two bacteria: Bacillus indicus and Bacillus firmus (2015), Microbiology, 161, 194-202.
[Abdelmagid 2018] Abdelmagid, W.M.; Adak, T.; Freeman, J.O.; Tanner, M.E. Studies with guanidinium- and amidinium-based inhibitors suggest minimal stabilization of allylic carbocation intermediates by dehydrosqualene and squalene synthases (2018), Biochemistry, 57, 5591-5601 .